Target: SAR1A
Organism: Homo sapiens
Identifier: Q9NR31
Protein name: Small COPII coat GTPase SAR1A

Regulation collected from pathway and interaction resources:
SIRT7 (NAD-dependent protein deacetylase sirtuin-7) activates SAR1A [SIGNOR; PMID 28790157]
Signalling regulators without a cited paper, each activates SAR1A: CDC42 [KEGG]; PREB [KEGG-MEDICUS]
Signalling regulators without a cited paper, each activates (majority of sources) or inhibits SAR1A: RAC1 [KEGG]
STAT6 (Signal transducer and activator of transcription 6) regulates transcription of SAR1A [PAZAR; PMID 21828071]
Binding partners, no direction known: ATXN1 [HPRD, SPIKE; PMID 16713569]; SLC38A7 [HINT, HuRI; PMID 36949045]

Intercellular roles and location: intracellular